Kinetic measurements of one enzymatic reaction
Bacillus cereus: beta-lactamase (EC 3.5.2.6), blm (P04190). Source: Structural determinants of substrate binding to Bacillus cereus metallo-beta-lactamase (PMID 15140877).
  forward direction; rate law Michaelis-Menten; recombinant; pH 7.5, 15 °C; concentration(Cephapirin) 1e-05 to 3e-05 M, kcat 101 ± 4 s^-1, concentration(unknown compound) 2e-05 to 6e-05 M, Km(Cephapirin) 2.77e-05 ± 4e-07 M
Mycobacterium tuberculosis: beta-lactamase (EC 3.5.2.6), blaC (A5U493). Source: Recombinant expression and characterization of the major beta-lactamase of Mycobacterium tuberculosis (PMID 9624479).
  forward direction; rate law Michaelis-Menten; recombinant; pH 6, 37 °C; Vmax 0.0001033 mol s^-1 g^-1, Km(Cephapirin) 0.00068 M, kcat 3 s^-1
  forward direction; rate law Michaelis-Menten; pH 6, 37 °C; concentration(Cephapirin) 1.11e-05 to 0.0001 M, Km(Cephapirin) 0.000319 M, Vmax 5e-07 mol s^-1 g^-1
Staphylococcus aureus: beta-lactamase (EC 3.5.2.6), blaZ (P00807). Source: Characterization of four beta-lactamases produced by Staphylococcus aureus (PMID 1605608).
  forward direction; pH 6, 37 °C; Km(Cephapirin) 5.2e-06 ± 5e-07 M, concentration(Cephapirin) 1.11e-05 to 0.0001 M, kcat 0.36 ± 0.02 s^-1
  forward direction; pH 6, 37 °C; kcat 1.82 ± 0.17 s^-1, Km(Cephapirin) 7.95e-05 ± 8e-06 M, concentration(Cephapirin) 1.11e-05 to 0.0001 M
  forward direction; pH 6, 37 °C; concentration(Cephapirin) 1.11e-05 to 0.0001 M, kcat 1.19 ± 0.04 s^-1, Km(Cephapirin) 4.72e-05 ± 2.5e-06 M
  forward direction; pH 6, 37 °C; Km(Cephapirin) 1.22e-05 ± 9e-07 M, concentration(Cephapirin) 1.11e-05 to 0.0001 M, kcat 0.25 ± 0.01 s^-1

Reaction: H2O + Cephapirin <-> Substituted beta-amino acid (SABIO-RK)
MetaNetX Reaction: MNXR133882